Ortholog: thiamine kinase
KEGG ortholog K07251
Symbol: thiK
EC: 2.7.1.89

## Reactions catalysed
* ATP + Thiamine <=> ADP + Thiamin monophosphate (R02134)

## Pathways
* Thiamine metabolism (map00730)
* Metabolic pathways (map01100)

## Functional classification
* Enzymes > 2. Transferases > 2.7  Transferring phosphorus-containing groups > 2.7.1  Phosphotransferases with an alcohol group as acceptor > 2.7.1.89  thiamine kinase

## Genes in model organisms
* Escherichia coli K-12 MG1655: thiK

## Cross-references
* COG: COG0510
* GO: 0019165

## References
* Melnick J et al. Identification of the two missing bacterial genes involved in thiamine salvage: thiamine pyrophosphokinase and thiamine kinase. J Bacteriol 186:3660-2 (2004) doi:10.1128/JB.186.11.3660-3662.2004
